# LILRA6
Organism: Homo sapiens
Protein name: Leukocyte immunoglobulin-like receptor subfamily A member 6

Receptors in cell-cell communication lists:
CD300E (CMRF35-like molecule 2): listed by Cellinker (via LIANA), NicheNet v2
LCTL (Lactase-like protein): listed by Cellinker (via LIANA), NicheNet v2
LY6G6F (Lymphocyte antigen 6 complex locus protein G6f): listed by Cellinker (via LIANA), NicheNet v2